RHEA:11352: acetate kinase (part 1 of 2)

Enzyme classification: EC 2.7.2.1, acetate kinase
Equation: acetate + ATP = acetyl phosphate + ADP
Left side:
- acetate: CHEBI:30089; formula C2H3O2, charge -1; SMILES CC(=O)[O-]
- ATP [ATP(4−)]: CHEBI:30616; formula C10H12N5O13P3, charge -4; SMILES Nc1ncnc2c1ncn2[C@@H]1O[C@H](COP(=O)([O-])OP(=O)([O-])OP(=O)([O-])[O-])[C@@H](O)[C@H]1O
Right side:
- acetyl phosphate [acetyl phosphate(2−)]: CHEBI:22191; formula C2H3O5P, charge -2; SMILES CC(=O)OP(=O)([O-])[O-]
- ADP [ADP(3−)]: CHEBI:456216; formula C10H12N5O10P2, charge -3; SMILES Nc1ncnc2c1ncn2[C@@H]1O[C@H](COP(=O)([O-])OP(=O)([O-])[O-])[C@@H](O)[C@H]1O
Reaction SMILES (left to right): CC(=O)[O-].NC1=NC=NC2=C1N=CN2[C@@H]1O[C@H](COP(=O)([O-])OP(=O)([O-])OP(=O)([O-])[O-])[C@@H](O)[C@H]1O>>CC(=O)OP(=O)([O-])[O-].NC1=NC=NC2=C1N=CN2[C@@H]1O[C@H](COP(=O)([O-])OP(=O)([O-])[O-])[C@@H](O)[C@H]1O
Status: approved, chemically balanced.
Gene Ontology function: GO:0008776 acetate kinase activity
Cross-references: EcoCyc ACETATEKIN-RXN; MetaCyc ACETATEKIN-RXN; KEGG R00315

Enzymes curated in Swiss-Prot (354 proteins, 334 organisms):
- Bacillus subtilis (strain 168): ackA, Acetate kinase (P37877; experimental; PMID:8226682)
- Escherichia coli (strain K12): ackA, Acetate kinase (P0A6A3; by sequence model); purT, Formate-dependent phosphoribosylglycinamide formyltransferase (P33221; experimental; PMID:8117714, PMID:9184151); eutQ, Acetate kinase EutQ (P76555; physiological direction left-to-right and right-to-left; by similarity); eutP, Probable acetate kinase EutP (P76556; physiological direction left-to-right and right-to-left; by similarity)
- Methanosarcina thermophila: ackA, Acetate kinase (P38502; experimental; PMID:11562377, PMID:15647264, PMID:15774882, PMID:17999468, PMID:2844814, PMID:8226623)
- Salmonella typhimurium (strain LT2 / SGSC1412 / ATCC 700720): eutP, Probable acetate kinase EutP (P0A208; physiological direction left-to-right and right-to-left; experimental; PMID:26448059); ackA, Acetate kinase AckA (P63411; experimental; PMID:23031654); eutQ, Acetate kinase EutQ (Q9ZFV5; physiological direction left-to-right and right-to-left; experimental; PMID:26448059)
- Thermotoga maritima (strain ATCC 43589 / DSM 3109 / JCM 10099 / NBRC 100826 / MSB8): ackA, Acetate kinase (Q9WYB1; experimental; PMID:10074080)
- Acaryochloris marina (strain MBIC 11017): ackA, Acetate kinase (B0CB11; by sequence model)
- Acetivibrio thermocellus (strain ATCC 27405 / DSM 1237 / JCM 9322 / NBRC 103400 / NCIMB 10682 / NRRL B-4536 / VPI 7372) (Clostridium thermocellum): ackA, Acetate kinase (O52594; by sequence model)
- Acholeplasma laidlawii (strain PG-8A): ackA, Acetate kinase (A9NFI4; by sequence model)
- Actinobacillus pleuropneumoniae serotype 3 (strain JL03): ackA, Acetate kinase (B0BNS1; by sequence model)
- Actinobacillus pleuropneumoniae serotype 5b (strain L20): ackA, Acetate kinase (A3N011; by sequence model)
- Actinobacillus pleuropneumoniae serotype 7 (strain AP76): ackA, Acetate kinase (B3H169; by sequence model)
- Agathobacter rectalis (strain ATCC 33656 / DSM 3377 / JCM 17463 / KCTC 5835 / VPI 0990) (Eubacterium rectale): ackA, Acetate kinase (C4Z917; by sequence model)
- Aliivibrio fischeri (strain ATCC 700601 / ES114) (Vibrio fischeri): ackA2, Acetate kinase 2 (Q5DZD2; by sequence model); ackA1, Acetate kinase 1 (Q5E6L4; by sequence model)
- Alkaliphilus metalliredigens (strain QYMF): ackA, Acetate kinase (A6TRU6; by sequence model)
- Anoxybacillus flavithermus (strain DSM 21510 / WK1): ackA, Acetate kinase (B7GGR2; by sequence model)
- Arthrobacter sp. (strain FB24): ackA, Acetate kinase (A0JZZ4; by sequence model)
- Aspergillus nidulans (strain FGSC A4 / ATCC 38163 / CBS 112.46 / NRRL 194 / M139) (Emericella nidulans): AN4914, Probable acetate kinase (Q5B3G6; by sequence model)
- Aster yellows witches'-broom phytoplasma (strain AYWB): ackA, Acetate kinase (Q2NIR6; by sequence model)
- Azobacteroides pseudotrichonymphae genomovar. CFP2: ackA, Acetate kinase (B6YQE9; by sequence model)
- Bacillus anthracis: ackA, Acetate kinase (Q81KV0; by sequence model)
- Bacillus cereus (strain ATCC 10987 / NRS 248): ackA, Acetate kinase (Q72Z96; by sequence model)
- Bacillus cereus (strain ATCC 14579 / DSM 31 / CCUG 7414 / JCM 2152 / NBRC 15305 / NCIMB 9373 / NCTC 2599 / NRRL B-3711): ackA, Acetate kinase (Q817C0; by sequence model)
- Bacillus cereus (strain ZK / E33L): ackA, Acetate kinase (Q633F8; by sequence model)
- Bacillus cytotoxicus (strain DSM 22905 / CIP 110041 / 391-98 / NVH 391-98): ackA, Acetate kinase (A7GTR9; by sequence model)
- Bacillus licheniformis (strain ATCC 14580 / DSM 13 / JCM 2505 / CCUG 7422 / NBRC 12200 / NCIMB 9375 / NCTC 10341 / NRRL NRS-1264 / Gibson 46): ackA, Acetate kinase (Q65G65; by sequence model)
- Bacillus mycoides (strain KBAB4) (Bacillus weihenstephanensis): ackA, Acetate kinase (A9VKE9; by sequence model)
- Bacillus thuringiensis subsp. konkukian (strain 97-27): ackA, Acetate kinase (Q6HCP0; by sequence model)
- Bacillus velezensis (strain DSM 23117 / BGSC 10A6 / LMG 26770 / FZB42) (Bacillus amyloliquefaciens subsp. plantarum): ackA, Acetate kinase (A7Z7M2; by sequence model)
- Bacteroides fragilis (strain ATCC 25285 / DSM 2151 / CCUG 4856 / JCM 11019 / LMG 10263 / NCTC 9343 / Onslow / VPI 2553 / EN-2): ackA, Acetate kinase (Q5LI41; by sequence model)
- Bacteroides fragilis (strain YCH46): ackA, Acetate kinase (Q64Z48; by sequence model)
- Bacteroides thetaiotaomicron (strain ATCC 29148 / DSM 2079 / JCM 5827 / CCUG 10774 / NCTC 10582 / VPI-5482 / E50): ackA, Acetate kinase (Q8A1G8; by sequence model)
- Baumannia cicadellinicola subsp. Homalodisca coagulata: ackA, Acetate kinase (Q1LT88; by sequence model)
- Borrelia duttonii (strain Ly): ackA, Acetate kinase (B5RMH1; by sequence model)
- Borrelia garinii subsp. bavariensis (strain ATCC BAA-2496 / DSM 23469 / PBi) (Borreliella bavariensis): ackA, Acetate kinase (Q660Q0; by sequence model)
- Borrelia hermsii (strain HS1 / DAH): ackA, Acetate kinase (B2S0W8; by sequence model)
- Borrelia recurrentis (strain A1): ackA, Acetate kinase (B5RPW7; by sequence model)
- Borrelia turicatae (strain 91E135): ackA, Acetate kinase (A1R050; by sequence model)
- Borreliella burgdorferi (strain ATCC 35210 / DSM 4680 / CIP 102532 / B31) (Borrelia burgdorferi): ackA, Acetate kinase (O51567; by sequence model)
- Borreliella burgdorferi (strain ZS7) (Borrelia burgdorferi): ackA, Acetate kinase (B7J2I0; by sequence model)
- Brachyspira hyodysenteriae (strain ATCC 49526 / WA1): ackA, Acetate kinase (C0QWN8; by sequence model)
- Buchnera aphidicola subsp. Acyrthosiphon pisum (strain APS) (Acyrthosiphon pisum symbiotic bacterium): ackA, Acetate kinase (P57272; by sequence model)
- Buchnera aphidicola subsp. Baizongia pistaciae (strain Bp): ackA, Acetate kinase (Q89AS8; by sequence model)
- Buchnera aphidicola subsp. Cinara cedri (strain Cc): ackA, Acetate kinase (Q057V8; by sequence model)
- Buchnera aphidicola subsp. Schizaphis graminum (strain Sg): ackA, Acetate kinase (Q8K9W6; by sequence model)
- Caldanaerobacter subterraneus subsp. tengcongensis (strain DSM 15242 / JCM 11007 / NBRC 100824 / MB4) (Thermoanaerobacter tengcongensis): ackA, Acetate kinase (Q8R9V4; by sequence model)
- Caldicellulosiruptor bescii (strain ATCC BAA-1888 / DSM 6725 / KCTC 15123 / Z-1320) (Anaerocellum thermophilum): ackA, Acetate kinase (B9MJT3; by sequence model)
- Caldicellulosiruptor saccharolyticus (strain ATCC 43494 / DSM 8903 / Tp8T 6331): ackA, Acetate kinase (A4XL40; by sequence model)
- Campylobacter concisus (strain 13826): ackA, Acetate kinase (A7ZDP4; by sequence model)
- Campylobacter curvus (strain 525.92): ackA, Acetate kinase (A7GYC8; by sequence model)
- Campylobacter fetus subsp. fetus (strain 82-40): ackA, Acetate kinase (A0RP54; by sequence model)
- Campylobacter hominis (strain ATCC BAA-381 / DSM 21671 / CCUG 45161 / LMG 19568 / NCTC 13146 / CH001A): ackA, Acetate kinase (A7I2H6; by sequence model)
- Campylobacter jejuni (strain RM1221): ackA, Acetate kinase (Q5HV92; by sequence model)
- Campylobacter jejuni subsp. doylei (strain ATCC BAA-1458 / RM4099 / 269.97): ackA, Acetate kinase (A7H4D5; by sequence model)
- Campylobacter jejuni subsp. jejuni serotype O:2 (strain ATCC 700819 / NCTC 11168): ackA, Acetate kinase (Q9PPL8; by sequence model)
- Campylobacter jejuni subsp. jejuni serotype O:23/36 (strain 81-176): ackA, Acetate kinase (A1VZ44; by sequence model)
- Campylobacter jejuni subsp. jejuni serotype O:6 (strain 81116 / NCTC 11828): ackA, Acetate kinase (A8FLB9; by sequence model)
- Campylobacter lari (strain RM2100 / D67 / ATCC BAA-1060): ackA, Acetate kinase (B9KFY4; by sequence model)
- Carboxydothermus hydrogenoformans (strain ATCC BAA-161 / DSM 6008 / Z-2901): ackA, Acetate kinase (Q3AC47; by sequence model)
- Chaetomium globosum (strain ATCC 6205 / CBS 148.51 / DSM 1962 / NBRC 6347 / NRRL 1970) (Soil fungus): CHGG_02760, Probable acetate kinase (Q2HAJ4; by sequence model)
- Chlorante-Aster yellows phytoplasma: ackA, Acetate kinase (O05278; by sequence model)
- Chloroherpeton thalassium (strain ATCC 35110 / GB-78): ackA, Acetate kinase (B3QV27; by sequence model)
- Chromobacterium violaceum (strain ATCC 12472 / DSM 30191 / JCM 1249 / CCUG 213 / NBRC 12614 / NCIMB 9131 / NCTC 9757 / MK): ackA, Acetate kinase (Q7NXU5; by sequence model)
- Clavibacter michiganensis subsp. michiganensis (strain NCPPB 382): ackA, Acetate kinase (A5CPD5; by sequence model)
- Clavibacter sepedonicus (Clavibacter michiganensis subsp. sepedonicus): ackA, Acetate kinase (B0RIG4; by sequence model)
- Clostridioides difficile (strain 630) (Peptoclostridium difficile): eutQ, Acetate kinase EutQ (Q187N7; physiological direction left-to-right and right-to-left; by similarity); ackA, Acetate kinase (Q18B36; by sequence model)
- Clostridium acetobutylicum (strain ATCC 824 / DSM 792 / JCM 1419 / IAM 19013 / LMG 5710 / NBRC 13948 / NRRL B-527 / VKM B-1787 / 2291 / W): ackA, Acetate kinase (P71104; by sequence model)
- Clostridium beijerinckii (strain ATCC 51743 / NCIMB 8052) (Clostridium acetobutylicum): ackA, Acetate kinase (A6LSL7; by sequence model)
- Clostridium botulinum (strain 657 / Type Ba4): ackA, Acetate kinase (C3L0F7; by sequence model)
- Clostridium botulinum (strain ATCC 19397 / Type A): ackA, Acetate kinase (A7FW24; by sequence model)
- Clostridium botulinum (strain Alaska E43 / Type E3): ackA, Acetate kinase (B2V4D1; by sequence model)
- Clostridium botulinum (strain Eklund 17B / Type B): ackA, Acetate kinase (B2TJ17; by sequence model)
- Clostridium botulinum (strain Hall / ATCC 3502 / NCTC 13319 / Type A): ackA, Acetate kinase (A5I4N7; by sequence model)
- Clostridium botulinum (strain Kyoto / Type A2): ackA, Acetate kinase (C1FSN0; by sequence model)
- Clostridium botulinum (strain Langeland / NCTC 10281 / Type F): ackA, Acetate kinase (A7GG48; by sequence model)
- Clostridium botulinum (strain Loch Maree / Type A3): ackA, Acetate kinase (B1KWP9; by sequence model)
- Clostridium botulinum (strain Okra / Type B1): ackA, Acetate kinase (B1II90; by sequence model)
- Clostridium kluyveri (strain ATCC 8527 / DSM 555 / NBRC 12016 / NCIMB 10680 / K1): ackA, Acetate kinase (A5N802; by sequence model)
- Clostridium novyi (strain NT): ackA, Acetate kinase (A0Q0Z5; by sequence model)
- Clostridium perfringens (strain 13 / Type A): ackA2, Acetate kinase 2 (Q8XJN2; by sequence model); ackA1, Acetate kinase 1 (Q8XNW5; by sequence model)
- Clostridium tetani (strain Massachusetts / E88): ackA, Acetate kinase (Q895N2; by sequence model)
- Coprothermobacter proteolyticus (strain ATCC 35245 / DSM 5265 / OCM 4 / BT): ackA, Acetate kinase (B5Y7W0; by sequence model)
- Corynebacterium aurimucosum (strain ATCC 700975 / DSM 44827 / CIP 107346 / CN-1) (Corynebacterium nigricans): ackA, Acetate kinase (C3PJJ2; by sequence model)
- Corynebacterium diphtheriae (strain ATCC 700971 / NCTC 13129 / Biotype gravis): ackA, Acetate kinase (Q6NF47; by sequence model)
- Corynebacterium efficiens (strain DSM 44549 / YS-314 / AJ 12310 / JCM 11189 / NBRC 100395): ackA, Acetate kinase (Q8FMB7; by sequence model)
- Corynebacterium glutamicum (strain ATCC 13032 / DSM 20300 / JCM 1318 / BCRC 11384 / CCUG 27702 / LMG 3730 / NBRC 12168 / NCIMB 10025 / NRRL B-2784 / 534): ackA, Acetate kinase (P77845; by sequence model)
- Corynebacterium glutamicum (strain R): ackA, Acetate kinase (A4QHF4; by sequence model)
- Corynebacterium jeikeium (strain K411): ackA, Acetate kinase (Q4JXQ4; by sequence model)
- Cronobacter sakazakii (strain ATCC BAA-894) (Enterobacter sakazakii): ackA, Acetate kinase (A7MH28; by sequence model)
- Cryptococcus deneoformans (strain B-3501A) (Cryptococcus neoformans var. neoformans serotype D): CNBN1520, Probable acetate kinase (P0CL99; by sequence model)
- Cryptococcus deneoformans (strain JEC21 / ATCC MYA-565) (Cryptococcus neoformans var. neoformans serotype D): CNN01560, Probable acetate kinase (P0CL98; by sequence model)
- Cyanothece sp. (strain PCC 7425 / ATCC 29141): ackA, Acetate kinase (B8HVB6; by sequence model)
- Deinococcus deserti (strain DSM 17065 / CIP 109153 / LMG 22923 / VCD115): ackA, Acetate kinase (C1D087; by sequence model)
- Deinococcus geothermalis (strain DSM 11300 / CIP 105573 / AG-3a): ackA, Acetate kinase (Q1J2C9; by sequence model)
- Deinococcus radiodurans (strain ATCC 13939 / DSM 20539 / JCM 16871 / CCUG 27074 / LMG 4051 / NBRC 15346 / NCIMB 9279 / VKM B-1422 / R1): ackA, Acetate kinase (Q9RR92; by sequence model)
- Desulfitobacterium hafniense (strain DSM 10664 / DCB-2): ackA, Acetate kinase (B8FRT2; by sequence model)
- Desulfitobacterium hafniense (strain Y51): ackA, Acetate kinase (Q24U35; by sequence model)
- Desulforamulus reducens (strain ATCC BAA-1160 / DSM 100696 / MI-1) (Desulfotomaculum reducens): ackA, Acetate kinase (A4J6A8; by sequence model)
- Desulfotalea psychrophila (strain LSv54 / DSM 12343): ackA, Acetate kinase (Q6AQT5; by sequence model)
- Desulfovibrio desulfuricans (strain ATCC 27774 / DSM 6949 / MB): ackA, Acetate kinase (B8J374; by sequence model)
- Dichelobacter nodosus (strain VCS1703A): ackA, Acetate kinase (A5EVU0; by sequence model)
- Dictyoglomus thermophilum (strain ATCC 35947 / DSM 3960 / H-6-12): ackA, Acetate kinase (B5YDP7; by sequence model)
- Dictyoglomus turgidum (strain DSM 6724 / Z-1310): ackA, Acetate kinase (B8E191; by sequence model)
- Ectopseudomonas mendocina (strain ymp) (Pseudomonas mendocina): ackA, Acetate kinase (A4XYH6; by sequence model)
- Endomicrobium trichonymphae: ackA, Acetate kinase (B1GZX0; by sequence model)
- Enterococcus faecalis (strain ATCC 700802 / V583): ackA, Acetate kinase (Q833H0; by sequence model)
- Erwinia tasmaniensis (strain DSM 17950 / CFBP 7177 / CIP 109463 / NCPPB 4357 / Et1/99): ackA, Acetate kinase (B2VIP6; by sequence model)
- Escherichia coli O157:H7: ackA, Acetate kinase (P0A6A5; by sequence model)
- Escherichia coli O6:H1 (strain CFT073 / ATCC 700928 / UPEC): ackA, Acetate kinase (P0A6A4; by sequence model)
- Exiguobacterium artemiae (strain DSM 17290 / CCUG 55495 / CIP 109462 / JCM 13490 / 255-15) (Exiguobacterium sibiricum): ackA, Acetate kinase (B1YKC5; by sequence model)
- Exiguobacterium sp. (strain ATCC BAA-1283 / AT1b): ackA, Acetate kinase (C4L493; by sequence model)
- Fervidobacterium nodosum (strain ATCC 35602 / DSM 5306 / Rt17-B1): ackA, Acetate kinase (A7HL30; by sequence model)
- Finegoldia magna (strain ATCC 29328 / DSM 20472 / WAL 2508) (Peptostreptococcus magnus): ackA, Acetate kinase (B0S1N0; by sequence model)
- Flavobacterium johnsoniae (strain ATCC 17061 / DSM 2064 / JCM 8514 / BCRC 14874 / CCUG 350202 / NBRC 14942 / NCIMB 11054 / UW101) (Cytophaga johnsonae): ackA, Acetate kinase (A5FE24; by sequence model)
- Francisella tularensis subsp. holarctica (strain OSU18): ackA, Acetate kinase (Q0BPA5; by sequence model)
- Fructilactobacillus sanfranciscensis (Lactobacillus sanfranciscensis): ackA, Acetate kinase (Q9F1X7; by sequence model)
- Fusobacterium nucleatum subsp. nucleatum (strain ATCC 25586 / DSM 15643 / BCRC 10681 / CIP 101130 / JCM 8532 / KCTC 2640 / LMG 13131 / VPI 4355): ackA, Acetate kinase (Q8RED7; by sequence model)
- Gemmatimonas aurantiaca (strain DSM 14586 / JCM 11422 / NBRC 100505 / T-27): ackA, Acetate kinase (C1A9T6; by sequence model)
- Geobacillus kaustophilus (strain HTA426): ackA, Acetate kinase (Q5KW66; by sequence model)
- Geobacillus sp. (strain WCH70): ackA, Acetate kinase (C5D683; by sequence model)
- Geobacter metallireducens (strain ATCC 53774 / DSM 7210 / GS-15): ackA, Acetate kinase (Q39WV0; by sequence model)
- Geobacter sulfurreducens (strain ATCC 51573 / DSM 12127 / PCA): ackA, Acetate kinase (Q749N5; by sequence model)
- Glaesserella parasuis serovar 5 (strain SH0165) (Haemophilus parasuis): ackA, Acetate kinase (B8F420; by sequence model)
- Gloeobacter violaceus (strain ATCC 29082 / PCC 7421): ackA, Acetate kinase (Q7NLW9; by sequence model)
- Gloeothece citriformis (strain PCC 7424) (Cyanothece sp. (strain PCC 7424)): ackA, Acetate kinase (B7KGG9; by sequence model)
- Haemophilus ducreyi (strain 35000HP / ATCC 700724): ackA, Acetate kinase (Q7VLI5; by sequence model)
- Haemophilus influenzae (strain 86-028NP): ackA, Acetate kinase (Q4QL95; by sequence model)
- Haemophilus influenzae (strain ATCC 51907 / DSM 11121 / KW20 / Rd): ackA, Acetate kinase (P44406; by sequence model)
- Haemophilus influenzae (strain PittEE): ackA, Acetate kinase (A5UCQ6; by sequence model)
- Haemophilus influenzae (strain PittGG): ackA, Acetate kinase (A5UIW8; by sequence model)
- Halalkalibacterium halodurans (strain ATCC BAA-125 / DSM 18197 / FERM 7344 / JCM 9153 / C-125) (Bacillus halodurans): ackA, Acetate kinase (Q9K815; by sequence model)
- Halothermothrix orenii (strain H 168 / OCM 544 / DSM 9562): ackA, Acetate kinase (B8CWV8; by sequence model)
- Helicobacter acinonychis (strain Sheeba): ackA, Acetate kinase (Q17WE3; by sequence model)
- Helicobacter hepaticus (strain ATCC 51449 / 3B1): ackA, Acetate kinase (Q7VGL3; by sequence model)
- Helicobacter pylori (strain J99 / ATCC 700824) (Campylobacter pylori J99): ackA, Acetate kinase (Q9ZKU5; by sequence model)
- Helicobacter pylori (strain Shi470): ackA, Acetate kinase (B2UU54; by sequence model)
- Heliobacterium modesticaldum (strain ATCC 51547 / Ice1): ackA, Acetate kinase (B0TGV2; by sequence model)
- Histophilus somni (strain 129Pt) (Haemophilus somnus): ackA, Acetate kinase (Q0I3R3; by sequence model)
- Histophilus somni (strain 2336) (Haemophilus somnus): ackA, Acetate kinase (B0UTZ5; by sequence model)
- Kocuria rhizophila (strain ATCC 9341 / DSM 348 / NBRC 103217 / DC2201): ackA, Acetate kinase (B2GKK6; by sequence model)
- Lachnoclostridium phytofermentans (strain ATCC 700394 / DSM 18823 / ISDg) (Clostridium phytofermentans): ackA, Acetate kinase (A9KNV3; by sequence model)
- Lacticaseibacillus paracasei (strain ATCC 334 / BCRC 17002 / CCUG 31169 / CIP 107868 / KCTC 3260 / NRRL B-441) (Lactobacillus paracasei): ackA, Acetate kinase (Q03CP2; by sequence model)
- Lactiplantibacillus plantarum (strain ATCC BAA-793 / NCIMB 8826 / WCFS1) (Lactobacillus plantarum): ackA, Acetate kinase (Q88V41; by sequence model)
- Lactococcus lactis subsp. lactis (strain IL1403) (Streptococcus lactis): ackA1, Acetate kinase 1 (Q9CE35; by sequence model); ackA2, Acetate kinase 2 (Q9CE36; by sequence model)
- Latilactobacillus sakei subsp. sakei (strain 23K) (Lactobacillus sakei subsp. sakei): ackA1, Acetate kinase 1 (Q9X4M1; by sequence model)
- Lawsonia intracellularis (strain PHE/MN1-00): ackA, Acetate kinase (Q1MRP0; by sequence model)
- Leifsonia xyli subsp. xyli (strain CTCB07): ackA, Acetate kinase (Q6AGY7; by sequence model)
- Limosilactobacillus fermentum (strain NBRC 3956 / LMG 18251) (Lactobacillus fermentum): ackA, Acetate kinase (B2GB54; by sequence model)
- Listeria innocua serovar 6a (strain ATCC BAA-680 / CLIP 11262): ackA1, Acetate kinase 1 (Q92BD4; by sequence model); ackA2, Acetate kinase 2 (Q92CN9; by sequence model)
- Listeria monocytogenes serotype 4b (strain F2365): ackA2, Acetate kinase 2 (Q71Z86; by sequence model); ackA1, Acetate kinase 1 (Q720R2; by sequence model)
- Listeria monocytogenes serovar 1/2a (strain ATCC BAA-679 / EGD-e): ackA1, Acetate kinase 1 (Q8Y6V0; by sequence model); ackA2, Acetate kinase 2 (Q8Y7V1; by sequence model)
- Macrococcoides caseolyticum (strain JCSC5402) (Macrococcus caseolyticus): ackA, Acetate kinase (B9E7B7; by sequence model)
- Mannheimia succiniciproducens (strain KCTC 0769BP / MBEL55E): ackA, Acetate kinase (Q65TV4; by sequence model)
- Maridesulfovibrio salexigens (strain ATCC 14822 / DSM 2638 / NCIMB 8403 / VKM B-1763) (Desulfovibrio salexigens): ackA, Acetate kinase (C6BYL8; by sequence model)
- Mesoplasma florum (strain ATCC 33453 / NBRC 100688 / NCTC 11704 / L1) (Acholeplasma florum): ackA, Acetate kinase (Q6F273; by sequence model)
- Methanosarcina acetivorans (strain ATCC 35395 / DSM 2834 / JCM 12185 / C2A): ackA, Acetate kinase (Q8TK19; by sequence model)
- Methanosarcina barkeri (strain Fusaro / DSM 804): ackA, Acetate kinase (Q46BI1; by sequence model)
- Methanosarcina mazei (Methanosarcina frisia): ackA, Acetate kinase (P0CW04; by sequence model)
- Methanosarcina mazei (strain ATCC BAA-159 / DSM 3647 / Goe1 / Go1 / JCM 11833 / OCM 88) (Methanosarcina frisia): ackA, Acetate kinase (P0CW05; by sequence model)
- Methylocella silvestris (strain DSM 15510 / CIP 108128 / LMG 27833 / NCIMB 13906 / BL2): ackA, Acetate kinase (B8EIS2; by sequence model)
